# (2'R)-2'-Hydroxyphytoceramide
KEGG compound C21020

Properties
* Formula: C20H40NO5R

Reactions
* Phytoceramide + 2 Ferrocytochrome b5 + Oxygen + 2 H+ <=> (2'R)-2'-Hydroxyphytoceramide + 2 Ferricytochrome b5 + H2O (R11001, EC 1.14.18.6)

Comment
* Generic compound in reaction hierarchy

Cross-references
* PubChem: 254741474
